Pathway: AMP biosynthesis via salvage pathway
Organism: Acinetobacter baumannii (strain ACICU)

Class: Purine metabolism

Sub-pathway: AMP from ADP
Step 1 of 1: Adenylate kinase, gene adk (ACICU_00984), UniProt B2HVT0, EC 2.7.4.3
  AMP + ATP = 2 ADP [RHEA:12973]
  Location: Cytoplasm
  Evidence for the pathway: by sequence model
